7-cyano-7-deazaguanine biosynthesis in Vibrio vulnificus (strain YJ016)

Class: Purine metabolism

Member: 7-cyano-7-deazaguanine synthase, gene queC (VV1541), UniProt Q7ML86, EC 6.3.4.20
  7-carboxy-7-carbaguanine + NH4(+) + 2 ATP => 7-cyano-7-carbaguanine + 2 AMP + 2 diphosphate + 2 H(+) [RHEA:27982]
  7-carboxy-7-carbaguanine + ATP + H(+) => 7-carboxyadenylyl-7-carbaguanine + diphosphate [RHEA:85175]
  7-carboxyadenylyl-7-carbaguanine + NH4(+) => 7-amido-7-carbaguanine + AMP + 2 H(+) [RHEA:85179]
  7-amido-7-carbaguanine + ATP => 7-iminomethyladenylyl-7-carbaguanine + diphosphate [RHEA:85183]
  7-iminomethyladenylyl-7-carbaguanine => 7-cyano-7-carbaguanine + AMP + H(+) [RHEA:85187]
  Cofactors: Zn(2+)
  Evidence for the pathway: by sequence model
